Pathway figure: Diagram depicting the signaling mechanisms of C2dat2 in CIRI
Paper: lncRNA C2dat2 facilitates autophagy and apoptosis via the miR-30d-5p/DDIT4/mTOR axis in cerebral ischemia-reperfusion injury. Qian Xu, et al. Aging (Albany NY). 2021 Apr 30;13(8):11315-11335. PMC8109078, F8

Caption: Diagram depicting the signaling mechanisms of C2dat2 in CIRI. CIRI induces up-regulated C2dat2 to bind with HSC70/HSP90, blocks the RISC assembly, reduces the chaperone to load miR-30d-5p duplexes into Ago proteins, and inhibits the miR-30d-5p silencing of DDIT4 and then inhibits mTOR signaling pathway protein phosphorylation and facilitates neuronal autophagy and apoptosis.
